Nystatin A1
KEGG compound C12155

Properties:
  Formula: C47H75NO17
  Exact mass: 925.5035
  Mol weight: 926.09

Pathways:
  Type I polyketide structures (map01052)

Classification:
  Lipids > PK  Polyketides > PK06 Polyenes

Cross-references:
  CAS: 34786-70-4
  PubChem: 14302
  ChEBI: 473992
  LIPIDMAPS: LMPK06000004
  NIKKAJI: J9.845K
